Relations of Homo sapiens TAS2R39 in Comparative Toxicogenomics Database, through Pathway Commons
Pathway Commons computed the links between genes from records about chemicals. Many just mean that two genes share a chemical or a treatment in the cited papers.

TAS2R39 is affected by CGP 52608 [PMID 28238834]; benzo[a]pyrene [PMID 27901495]; crocidolite asbestos [PMID 17331233].
TAS2R39 is in a complex with RORA.